Reaction: Levomethadyl acetate <=> L-alpha-Acetyl-N-normethadol
KEGG reaction R08341

Equation
Levomethadyl acetate <=> L-alpha-Acetyl-N-normethadol

Compounds
* Levomethadyl acetate (C08012, C23H31NO2)
* L-alpha-Acetyl-N-normethadol (C16661, C22H29NO2)

Substrate-product pairs
* Levomethadyl acetate / L-alpha-Acetyl-N-normethadol (RC02136)

Pathways
* Drug metabolism - cytochrome P450 (map00982)

Enzymes
* (EC 1.14.14.-)

Orthologs
* cytochrome P450 family 3 subfamily A4 (CYP3A4, K17689): human CYP3A4

Comment
* CYP3A4: N-demethylation
* incomplete reaction
